# T-box(Met) regulon

Organism: Staphylococcus epidermidis ATCC 12228
Source: RegPrecise 3
Regulator type: RNA regulatory element
Size: 5 genes in 1 operons
Method: comparative genomics reconstruction; positions are relative to the first gene's start codon

Regulated operons:
- metI-metC-metF-metE-mdh. Element: AGGTTACTTTAGTAA... at -131 (score 36.5). Genes: metI (SE2379): Cystathionine gamma-synthase (EC 2.5.1.48); metC (SE2380): Cystathionine beta-lyase (EC 4.4.1.8); metF (SE2381): 5,10-methylenetetrahydrofolate reductase (EC 1.5.1.20) / Homolog of homocysteine-binding domain; metE (SE2382): 5-methyltetrahydropteroyltriglutamate--homocysteine methyltransferase (EC 2.1.1.14); mdh (SE2383): Metal-dependent hydrolase/cyclase.

Biological process: Amino acid metabolism
Effector: Met-tRNA
Regulator family: RF00230
Regulog: T-box(Met) - Staphylococcaceae
